Pathway: polypeptide chain elongation
Organism: Cupriavidus metallidurans (strain ATCC 43123 / DSM 2839 / NBRC 102507 / CH34) (Ralstonia metallidurans)

Class: Protein biosynthesis

Member: Elongation factor P, gene efp (Rmet_2412), UniProt Q1LKN7
  Location: Cytoplasm
  Function: Involved in peptide bond synthesis. Stimulates efficient translation and peptide-bond synthesis on native or reconstituted 70S ribosomes in vitro. Probably functions indirectly by altering the affinity of the ribosome for aminoacyl-tRNA, thus increasing their reactivity as acceptors for peptidyl transferase.
  Evidence for the pathway: by sequence model
